# WNT5A mutation
KEGG variant 7474v1, Homo sapiens
Type: Loss of function
Gene: WNT5A  protein Wnt-5a isoform 1 precursor

## Variations
- mutations; OmimVar: 164975

## Networks
- WNT signaling (nt06505)

## Diseases
- Robinow syndrome (H00485)

## References
- Guasto A and Cormier-Daire V. Signaling Pathways in Bone Development and Their Related Skeletal Dysplasia. Int J Mol Sci 22:4321 (2021) doi:10.3390/ijms22094321
